Category: Antley-Bixler Syndrome, Autosomal Dominant
Organism: Homo sapiens
Source: DisGeNet, disease

Members (2):
FGFR2, POR